Canonical/Beta-catenin-dependent Wnt signaling
Bacterial Manipulation of Wnt Signaling: A Host-Pathogen Tug-of-Wnt. Madison R. Rogan, et al. Front Immunol. 2019;10:2390. PMC6811524, Figure 1

Canonical/β-catenin-dependent Wnt signaling. In the pathway off state, the β-catenin destruction complex consisting of APC, CK1, GSK3β, and AXIN binds β-catenin leading to its phosphorylation by GSK3β and subsequent ubiquitination by the E3 ubiquitin ligase complex β-TrCP which targets β-catenin for proteasomal degradation. Thus, the Wnt response element (WRE) located in the promoter region of Wnt pathway target genes remains bound by transcriptional repressor TLE. When a secreted Wnt ligand originating from the same or a nearby cell binds Fzd and the coreceptor LRP5/6, Dvl is phosphorylated and sequesters the destruction complex, preventing the phosphorylation of β-catenin. Accumulation of β-catenin is the cytoplasm leads to nuclear translocation of the protein where it binds with co-activator TCF at the WRE and drives expression of Wnt target genes.

Automatic matches of the figure's words to Homo sapiens gene names (unchecked): APC, GSK3B, CTNNB1, MYC, CCND1, MMP7
